Curated chemical-gene interactions, Comparative Toxicogenomics Database
Organism: Danio rerio

The compound results in decreased expression of mRNA:
- abat, gap43, gfap, glsa, hmox1a, slc6a1b, slc6a3, sod1, sox10, tfap2a, tfap2e (PMID 31545217)

The compound results in increased expression of mRNA:
- gad1b, glipr1a, glula, nes, neurog1, nox1, oca2, pax3a, pmela (PMID 31545217)

The compound results in decreased expression of protein:
- elavl3, tyr (PMID 31545217)

The compound affects the expression of mRNA:
- mitfa, wnt1 (PMID 31545217)

The compound results in increased expression of protein:
- cat (PMID 31545217)

Interactions in context:
- Fullerenes inhibits the reaction [the compound results in increased expression of GLIPR1A mRNA] (PMID 31545217)
- Fullerenes inhibits the reaction [the compound results in decreased expression of HMOX1A mRNA] (PMID 31545217)
- Fullerenes inhibits the reaction [the compound results in increased expression of NOX1 mRNA] (PMID 31545217)
- Fullerenes inhibits the reaction [the compound results in decreased expression of SOD1 mRNA] (PMID 31545217)

Effects on cell and tissue processes:
- the compound results in decreased brain morphogenesis, in Embryo, Nonmammalian, Brain (PMID 31545217)
- the compound results in increased lipid oxidation, in Embryo, Nonmammalian (PMID 31545217)
- [the compound results in increased lipid oxidation] which results in increased abundance of Malondialdehyde, in Embryo, Nonmammalian (PMID 31545217)
- [the compound results in decreased reflex] which results in decreased motor behavior, in Embryo, Nonmammalian, Tail (PMID 31545217)
- the compound results in increased negative regulation of locomotion involved in locomotory behavior, in Embryo, Nonmammalian (PMID 31545217)
- the compound results in increased negative regulation of melanin biosynthetic process, in Embryo, Nonmammalian (PMID 31545217)
- the compound results in increased negative regulation of melanocyte differentiation, in Embryo, Nonmammalian, Melanocytes (PMID 31545217)
- the compound results in increased negative regulation of neuroblast proliferation, in Embryo, Nonmammalian, Brain (PMID 31545217)
- the compound results in increased negative regulation of neuron differentiation, in Embryo, Nonmammalian, Brain (PMID 31545217)
- the compound results in increased negative regulation of superoxide dismutase activity, in Embryo, Nonmammalian (PMID 31545217)
- the compound results in increased positive regulation of ATPase-coupled calcium transmembrane transporter activity, in Embryo, Nonmammalian (PMID 31545217)
- the compound results in increased positive regulation of chromosome condensation, in Embryo, Nonmammalian, Brain (PMID 31545217)
- the compound results in increased positive regulation of P-type sodium:potassium-exchanging transporter activity, in Embryo, Nonmammalian (PMID 31545217)
- the compound results in increased positive regulation of reactive oxygen species biosynthetic process, in Embryo, Nonmammalian, Brain (PMID 31545217)
- the compound results in increased positive regulation of reactive oxygen species biosynthetic process, in Embryo, Nonmammalian, Heart (PMID 31545217)
- Fullerenes inhibits the reaction [the compound results in increased positive regulation of reactive oxygen species biosynthetic process], in Embryo, Nonmammalian, Brain (PMID 31545217)
- Fullerenes inhibits the reaction [the compound results in increased positive regulation of reactive oxygen species biosynthetic process], in Embryo, Nonmammalian, Heart (PMID 31545217)
- the compound results in decreased reflex, in Embryo, Nonmammalian, Tail (PMID 31545217)
- the compound affects ventricular system development, in Embryo, Nonmammalian, Brain (PMID 31545217)

Compound: 2-chloro-N-(4-chlorobiphenyl-2-yl)nicotinamide (MeSH C550088)
